ZDB-PUB-170412-6
Organism: Danio rerio
Type: Gene Ontology causal activity model
Gene products: apc, mpc1

Activities:
1. activity of apc [PMID 28397687]
   is causally upstream of, positive effect (+) step 2 (mpc1 activity) [PMID 28397687]; digestive tract development [PMID 28397687]
2. activity of mpc1 [PMID 28397687]
   part of: pyruvate catabolic process [PMID 28397687]
   is causally upstream of, positive effect (+) digestive tract development [PMID 28397687]